Phytochemicals in Skin Photoprotection via Regulation of Nrf2
Role of Phytochemicals in Skin Photoprotection via Regulation of Nrf2. Anyamanee Chaiprasongsuk, et al. Front Pharmacol. 2022;13:823881. PMC9133606, F2

The role of phytochemicals in skin photoprotection via regulation of Nrf2 signaling. Phytochemicals are naturally occurring compounds in botanical products which exert biological activities providing medical and nutritional benefit. Oxidative stress, an imbalance in the redox state of the cell, is the result of cellular response to various stimuli including UV and ionizing radiation, pollution, contaminants, heavy metal, pathogens, and chemical reagents. Most of the natural antioxidants are derived from plant materials such as fruits, vegetables, grains, legumes, botanical drugs, spices and plant-based beverages (including tea, coffee, wine and cocoa). The bioactive phytochemicals, e.g., isothiocyanates (in broccoli, brussels sprouts, cabbage and cauliflower), flavonoids, carotenoids, resveratrol and stilbinoid, exhibit a wide range of photoprotective effects, including anti-photoaging, anti-inflammation, and anti-melanogenesis. These protective effects involve activation of nuclear factor erythroid 2-related factor 2 related to the antioxidant response element (Nrf2-ARE) signaling pathway that regulates expression of its downstream target genes including glutamate cysteine ligase (GCL), glutathione S-transferase (GST), NAD(P)H quinone oxidoreductase-1 (NQO-1), heme oxygenase-1 (HO-1) and other antioxidant genes, to cope with various stressors including UVR. The thick arrows and bar-headed lines mean activation and inhibition of the pathway, respectively. The dash arrow means modulation of Nrf2 signaling by ROS levels.

Candidate Homo sapiens genes, from OCR of the figure and alias matching: NQO1, PC, IL6
Candidate Mus musculus genes, from OCR of the figure and alias matching: 106821731, Nq1, pc, Fos, Il6
